Caption: The mechanism of fucoidan action. Fucoidan inhibited PI3K leading to the reduce of phosphorylated Akt. On one hand, phosphorylated Akt inhibits the expression of the CDK inhibitor P21 to cause cell cycle arrest. On the other hand, the expression of Bax was up-regulated by fucoidan to promote the mitochondrial-mediated apoptosis of cancer cells.
Paper: The Natural Product Fucoidan Inhibits Proliferation and Induces Apoptosis of Human Ovarian Cancer Cells: Focus on the PI3K/Akt Signaling Pathway. Shuhan Liu, et al. Cancer Manag Res. 2020;12:6195-6207. PMC7434378, F6
Pathway figure: Mechanism of fucoidan action
